Reaction: 4alpha-methylzymosterol (MNXM1104216) + 6 FERROCYTOCHROME-B5 (MNXM726613) + 3 O2 (MNXM735438) = 6 FERRICYTOCHROME-B5 (MNXM726595) + 4alpha-carboxyzymosterol (MNXM739474) + 4 H2O (WATER)
Not balanced or not checked.
Compounds:
- 4alpha-methylzymosterol (MNXM1104216; chebi:1949), C28H46O, charge 0, SMILES CC(C)=CCC[C@@H](C)[C@H]1CC[C@H]2C3=C(CC[C@]12C)[C@@]1(C)CC[C@H](O)[C@@H](C)[C@@H]1CC3
- FERROCYTOCHROME-B5 (MNXM726613; seedM:cpd27031), C34H30FeN4O4*, charge -2, SMILES [*][Fe-2]123N4C5=CC6=C(C=C)C(C)=C(C=C7C(C)=C(CCC(=O)[O-])C(=[N+]71)[CH+]C1=C(CCC(=O)[O-])C(C)=C(C=C4C(C=C)=C5C)N12)N63
- O2 (MNXM735438; chebi:15379), O2, charge 0, SMILES O=O
- FERRICYTOCHROME-B5 (MNXM726595; seedM:cpd27029), C34H30FeN4O4*, charge -1, SMILES [*][Fe-]123N4C5=CC6=C(C=C)C(C)=C(C=C7C(C)=C(CCC(=O)[O-])C(=[N+]71)[CH+]C1=C(CCC(=O)[O-])C(C)=C(C=C4C(C=C)=C5C)N12)N63
- 4alpha-carboxyzymosterol (MNXM739474; chebi:143575), C28H43O3, charge -1, SMILES CC(C)=CCC[C@@H](C)[C@H]1CC[C@H]2C3=C(CC[C@]12C)[C@@]1(C)CC[C@H](O)[C@@H](C(=O)[O-])[C@@H]1CC3
- H2O (WATER; mnx:WATER), H2O, charge 0, SMILES [H]O[H]

The same reaction in each source database:
- ModelSEED: 3 O2 + 5 H+ + 4-methylzymosterol + 6 FERROCYTOCHROME-B5 = 4 H2O + 4alpha-carboxy-5alpha-cholesta-8,24-dien-3beta-ol + 6 FERRICYTOCHROME-B5

Names: 4-methylsterol monooxygenase

Source identifiers: ModelSEED rxn44662
MetaNetX MNXR185859
